Androstenedione
Lissachatina fulica, Comparative Toxicogenomics Database, MeSH D000735

Androstenedione results in increased expression of protein:
- CRP (PMID 10840224)
